MNXR194226: reaction in the MetaNetX namespace

Reaction: (5Z,8Z,11Z,14Z)-eicosatetraenoyl-CoA (MNXM1104493) + 1-(10Z-heptadecenoyl)-sn-glycero-3-phosphoethanolamine (MNXM1114869) = 1-(10Z-heptadecenoyl)-2-(5Z,8Z,11Z,14Z-eicosatetraenoyl)-sn-glycero-3-phosphoethanolamine (MNXM1114870) + CoA (MNXM727276)
Mass and charge balanced.

The same reaction in each source database:
- Rhea 64204: 1-(10Z-heptadecenoyl)-sn-glycero-3-phosphoethanolamine + (5Z,8Z,11Z,14Z)-eicosatetraenoyl-CoA = 1-(10Z-heptadecenoyl)-2-(5Z,8Z,11Z,14Z-eicosatetraenoyl)-sn-glycero-3-phosphoethanolamine + CoA
